PTK2
Organism: Homo sapiens

Complexes listed under this subunit:
CD4 x3, PTK2 x3 [PDB; PDB:3b71]
GRB7-PTK2 complex: PTK2, GRB7 [CORUM; PMID 10446223]
GJB2-PTK2-NANOG complex: GJB2, PTK2, NANOG [CORUM; PMID 29422613]
FAK–p130Cas–MT1 complex: MMP14, BCAR1, PTK2 [CORUM; PMID 22291036]
THSD1-FAK-talin-vinculin complex: VCL, PTK2, THSD1, TLN1 [CORUM; PMID 29069646]
FAK-beta5 integrin complex, VEGF induced: ITGB5, PTK2 [CORUM, Compleat; PMID 12844492]
PTK2 x3 [PDB; PDB:4gu6, PDB:6les, PDB:6yvy, PDB:6yxv, PDB:4kao, PDB:4k8a, PDB:7w9u, PDB:6yt6]